Phenylphosphonothioic Acid, 2-Ethyl 2-(4-Nitrophenyl) Ester
Homo sapiens, Comparative Toxicogenomics Database, MeSH D004849

Phenylphosphonothioic Acid, 2-Ethyl 2-(4-Nitrophenyl) Ester results in increased activity of protein:
- ESR1, ESR2 (PMID 15064155)
- NR1I3 (PMID 28927721)

Phenylphosphonothioic Acid, 2-Ethyl 2-(4-Nitrophenyl) Ester metabolite affects the activity of protein:
- TP53 (PMID 35435491)

Interactions in context:
- Dihydrotestosterone inhibits the reaction [Phenylphosphonothioic Acid, 2-Ethyl 2-(4-Nitrophenyl) Ester results in increased activity of AR protein] (PMID 15064155)
- Phenylphosphonothioic Acid, 2-Ethyl 2-(4-Nitrophenyl) Ester binds to and results in increased activity of NR1I2 protein (PMID 21115097)
